A pathway in Homo sapiens.

Steps of the pathway (the order is not curated; it follows the arrows of the diagram):
1. Carboxylic acid + ATP is converted to Carboxylic acid AMP ester + Phosphate
2. Carboxylic acid AMP ester is converted to Carboxyl CoA
3. Carboxyl CoA + (Glycine, L-Glutamine, Taurine) is converted to Carboxyl amino acid conjugate

Small molecules: Glycine (HMDB0000123), Carboxyl amino acid conjugate, Phosphate (HMDB0001429), ATP (HMDB0000538), Carboxylic acid AMP ester, L-Glutamine (HMDB0000641), Carboxylic acid (CHEBI:33575), Carboxyl CoA, Taurine (HMDB0000251)

Pathway name: Amino acid conjugation
Organism: Homo sapiens. WikiPathways WP715.
Classified as: amino acid metabolic pathway

Xenobiotic compounds containing a carboxylic acid group (-COOH) or an aromatic hydroxylamine (-NHOH) group can be substrates for amino acid conjugation. (Source: http://reactome.org/content/detail/R-HSA-156587) Amino acid conjugation is important in the biotransformation of several xenobiotic carboxylic acids. An amide or peptide bond can be formed between the carboxyl group of the xenobiotic and the amino group of an amino acid, mainly glycine, taurine or glutamine. (Source: Hutt A.J., Caldwell J. Conjugation Reactions In Drug Metabolism; Chapter 10 Amino acid conjugation; 1990).

References:
- Knights KM et al. (2007) Amino acid conjugation: contribution to the metabolism and toxicity of xenobiotic carboxylic acids. Expert Opin Drug Metab Toxicol. PMID 17428148